# FMN regulon

Organism: Paenibacillus sp. JDR-2
Source: RegPrecise 3
Regulator type: RNA regulatory element
Size: 5 genes in 2 operons
Method: comparative genomics reconstruction; positions are relative to the first gene's start codon

Regulated operons:
- ribD-ribE-ribBA-ribH. Element: TTACCTTCGGGGCAG... at -452 (score 77.1). Genes: ribD (Pjdr2_2349): Diaminohydroxyphosphoribosylaminopyrimidine deaminase (EC 3.5.4.26) / 5-amino-6-(5-phosphoribosylamino)uracil reductase (EC 1.1.1.193); ribE (Pjdr2_2350): Riboflavin synthase alpha chain (EC 2.5.1.9); ribBA (Pjdr2_2351): 3,4-dihydroxy-2-butanone 4-phosphate synthase / GTP cyclohydrolase II (EC 3.5.4.25); ribH (Pjdr2_2352): 6,7-dimethyl-8-ribityllumazine synthase (EC 2.5.1.9).
- impX. Element: AGGATCTTCGGGGCA... at -344 (score 106.4). Genes: impX (Pjdr2_2015): Predicted riboflavin transporter, EamA family.

Biological process: Riboflavin biosynthesis
Effector: Flavin mononucleotide
Regulator family: RF00050
Regulog: FMN - Bacillales
